MNXR171770: reaction in the MetaNetX namespace

Reaction: an N-acylethanolamine + phosphate = an N-acylethanolamine phosphate + H2O
Not balanced or not checked.

The same reaction in each source database:
- Rhea 62172: an N-acylethanolamine phosphate + H2O = an N-acylethanolamine + phosphate
